MNXR180214: rxn966_p

Reaction: lutein = alpha-cryptoxanthin + H2O
Not balanced or not checked.
Compounds:
- lutein (MNXM1371524; chebi:28838), C40H56O2, charge 0, SMILES CC1=C[C@H](O)CC(C)(C)[C@H]1/C=C/C(C)=C/C=C/C(C)=C/C=C/C=C(C)/C=C/C=C(C)/C=C/C1=C(C)C[C@@H](O)CC1(C)C
- alpha-cryptoxanthin (MNXM735277; metacycM:CPD-7421), C40H56O, charge 0, SMILES CC1=C[C@@H](O)CC(C)(C)C1/C=C/C(C)=C/C=C/C(C)=C/C=C/C=C(C)/C=C/C=C(C)/C=C/C1=C(C)CCCC1(C)C
- H2O (WATER; mnx:WATER), H2O, charge 0, SMILES [H]O[H]

The same reaction in each source database:
- ModelSEED rxn32769 (rxn966_p): H2O + alpha-Cryptoxanthin = 2 H+ + Lutein
